Complex: AP-2 Adaptor complex, alpha2 variant
Organism: Homo sapiens
Complex Portal accession: CPX-5150
Also called: AP-2 complex; AP-2 complex, alpha-C variant; AP-2 complex, alpha-2 variant; Adaptor protein complex 2
Assembly: Heterotetramer

Adaptor complex that links clathrin to the membrane surface of a vesicle, and the cargo receptors during receptor/clathrin mediated endocytosis. Together with CLASP proteins (a family of microtubule-associated proteins involved in attachment of microtubules to the cell cortex), it binds to the phosphatidylinositol 4,5-bisphosphate (PIP2) moieties of the inner side of the plasma membrane, recognizes LL and Y-X-X-Phi (Phi = hydrophobic residue) endocytosis signal motifs within the cytosolic tails of transmembrane cargo molecules and serves as a cargo receptor to selectively sort the membrane proteins involved in receptor-mediated endocytosis. It also seems to play a role in the recycling of synaptic vesicle membranes from the presynaptic surface. Mutations in AP2S1 and AP2M1 have been identified as the cause of familial hypocalciuric hypercalcemia (FHH) type 3 and epileptic encephalopathy, respectively. AP2A2 has been identified as a gene locus that is linked to Alzheimer's disease.

Properties: Member of the adaptor protein (AP) complex family, which includes AP-1, AP-2, AP-3, AP-4 and AP-5 complex. All AP complexes are made of four different types of adaptin chains: one small sigma chain; one medium mu chain; and two large chains, a beta and gamma in AP-1, alpha in AP-2, delta in AP-3, epsilon in AP-4 and zeta in AP-5. AP complexes also share similar structure, constituted of an 90 x 70 x 70 A globular core or head flanked by two approximately 30 A globular appendages or ears. The stalk or hinge that joins the head to the ears is thought to be flexible because the disposition of the ears with respect to the head can vary.

Gene Ontology: vesicle-mediated transport (GO:0016192); clathrin binding (GO:0030276); cargo adaptor activity (GO:0140312); clathrin-dependent endocytosis (GO:0072583); postsynaptic neurotransmitter receptor internalization (GO:0098884); cytoplasmic side of plasma membrane (GO:0009898); AP-2 adaptor complex (GO:0030122)

Components:
AP2A2 (AP-2 complex subunit alpha-2, UniProt O94973), 1 copy
AP2S1 (AP-2 complex subunit sigma, UniProt P53680), 1 copy
AP2B1 (AP-2 complex subunit beta, UniProt P63010), 1 copy
AP2M1 (AP-2 complex subunit mu, UniProt Q96CW1), 1 copy

Disease: Alzheimer's disease [MONDO:0004975]: A progressive, neurodegenerative disease characterized by loss of function and death of nerve cells in several areas of the brain leading to loss of cognitive function such as memory and language.; Familial hypocalciuric hypercalcemia type 3 [MONDO:0010926]: Any familial hypocalciuric hypercalcemia in which the cause of the disease is a mutation in the AP2S1 gene.; Epileptic encephalopathy [HP:0200134]: The presence of Neurofibromas in the subcutis.
Reactome: R-HSA-177480, R-HSA-167712, R-HSA-5138453
Evidence: biological system reconstruction evidence based on inference from background scientific knowledge used in manual assertion (ECO:0005547)
References: PMID 10611976, PMID 31671891, PMID 29184887